EC 5.3.4.1: protein disulfide-isomerase (BRENDA) (part 16 of 20)
Reaction: catalyses the rearrangement of -S-S- bonds in proteins

Cloning (continued):
- expression Escherichia coli; Homo sapiens [Narindrasorasak 2003]
- expression in Bacillus brevis; Humicola insolens [Kajino 1998]
- expression in Bombyx mori pupae; Saccharomyces cerevisiae [Wang 2008a]
- expression in COS-7 cell; Homo sapiens [Jain 2008]
- expression in COS-7 cells; Homo sapiens [Fu 2009a]
- expression in Escherichia coli; Ricinus communis, Rattus norvegicus, Homo sapiens, Saccharomyces cerevisiae, Saccharolobus solfataricus, Glycine max [Coughlan 1996, Gilbert 1998, Wang 1999, Sideraki 2000, Markus 1999, Lucero 1999, Winter 2002, Alanen 2003, Westphal 1999, Lappi 2003, Pedone 2006, Rancy 2008, Kamauchi 2008, Horibe 2008, Wang 2008c]
- expression in Escherichia coli and Sf9 insect cells; Homo sapiens [Klappa 2000]
- expression of b and b' domains and the bb' fragments of ERp57 and ERp72 in Escherichia coli; Rattus norvegicus [Kozlov 2009]
- expression of enzymatically nonfunctional PDI can restore Chlamydia sp. attachment but not entry into mutant CHO6 cells, while expression of functional PDI restores the complete Chlamydia infection, overview; Cricetulus griseus [Abromaitis 2009]
- expression of enzyme form PDIp in Escherichia coli; Homo sapiens [Desilva 1996]
- expression of GFP- or ORF-tagged RB60, wild-type and deletion mutants, in vitro protein synthesis using the T3 TNT-coupled reticulocyte lysate system; Chlamydomonas reinhardtii [Levitan 2005]
- expression of GST-fusion full-length ERp57 lacking the signal sequence, A24-L505, and the bb', P134-G376, and b', F241-G376, fragments in Escherichia coli strain BL21(DE3); Homo sapiens [Kozlov 2006]
- expression of GST-PDI fusion protein in Escherichia coli; Saccharomyces cerevisiae [Tsai 2001]
- expression of GST-tagged bb' fragment, residues P135-S357, and of b' fragment, residues L236-S357, in Escherichia coli strain Bl21(DE3); Homo sapiens [Denisov 2009]
- expression of His-tagged enzyme in Escherichia coli; Neospora caninum [Mueller 2008]
- expression of His-tagged enzyme in Escherichia coli strain AD494(DE3); Homo sapiens, Saccharomyces cerevisiae [Kimura 2004]
- expression of His-tagged PDI in Escherichia coli periplasmic space; Plasmodium falciparum [Mouray 2007]
- expression of His-tagged wild-type and mutant enzymes in Escherichia coli strain BL21(DE3); Saccharomyces cerevisiae [Wilkinson 2005]
- expression of His-tagged wild-type and mutant PDIs in Escherichia coli strain M15; Homo sapiens [Li 2005]
- expression of His-tagged wild-type PDI and mutant abb'a' lacking the C-terminal domain c in Escherichia coli strain BL21(DE3); Homo sapiens [Tian 2004]
- expression of His-tagged wild-type PDI and mutant PDI defective in the a' domain, which bears the isomerase activity, in Escherichia coli; Saccharomyces cerevisiae [Xiao 2004]
- expression of His6-tagged DsbC; Escherichia coli [Hiniker 2005]
- expression of His6-tagged isolated dimerization domains of DsbC and DsbG in strain BL21 (DE3); Escherichia coli [Yeh 2007]
- expression of myc-tagged mutant PDI in HeLa cells; Homo sapiens [Lee 2010a]
- expression of PDI b domain in Escherichia coli; Homo sapiens [Kemmink 1999]
- expression of protein disulfide isomerase a domain in Escherichia coli; Homo sapiens [Hernandez 2008]
- expression of residues 23-522 of PDI1; Saccharomyces cerevisiae [Tian 2006]
- expression of the domains and domain combinations in Escherichia coli; Homo sapiens [Darby 1996]
- expression of wild-type and mutant ERP-57 in COS-7 cells, co-expression with wild-type and mutant receptors, broken disulfide bond bridge mutant hGnRH receptors and calnexin, interaction analysis, overview; Homo sapiens [Ayala Yanez 2010]
- expression of wild-type and mutant PDI in Escherichia coli strain BL21(DE3); Rattus norvegicus [Solovyov 2004]
- expression Sf9 insect cells; Homo sapiens [Koivunen 1999]
- expression using baculovirus system; Bombyx mori [Goo 2008a]
- functional and mutational analysis of a conserved family of three PDIs in Caenorhabditis elegans; Caenorhabditis elegans [Winter 2007]
- functional complementation of an enzyme-deficient PDI-2-mutant strain of Caenorhabditis elegans, overview; Homo sapiens [Winter 2007]
- gene cyo1, isolation of CYO1 from the cyo1 mutant strain by T-DNA tagging, DNA and amino acid sequence determination and analysis, functional complementation by the wild-type cyo1 gene, cyo1 expression analysis, overview; Arabidopsis thaliana [Shimada 2007]
- gene HlPDI-1, DNA and amino acid sequence determination and anaylsis, phylogenetic tree, functional expression in Escherichia coli strain BL21 (DE3); Haemaphysalis longicornis [Liao 2007]
- gene HlPDI-2, DNA and amino acid sequence determination and anaylsis, phylogenetic tree, functional expression in Escherichia coli strain BL21 (DE3); Haemaphysalis longicornis [Liao 2007]
- gene HlPDI-3, DNA and amino acid sequence determination and anaylsis, phylogenetic tree, functional expression in Escherichia coli strain BL21 (DE3); Haemaphysalis longicornis [Liao 2007]
- gene pdi, DNA and amino acid sequence determination and analysis, His-tagged PDI is co-expressed with the cyclotide precursor protein Oak1 in Escherichia coli strain BL21(DE3) using the pREP4 helper plasmid; Oldenlandia affinis [Gruber 2007]
- gene PDI, DNA and amino acid sequence determination and analysis, restriction mapping, expression in Escherichia coli strain MV1184; Schizosaccharomyces pombe [Kim 2006]
- gene pdi, DNA and amino avid sequence determination and analysis, expression of PDI in Pichia pastoris strain overexpressing the Plasmodium falciparum disulfide-rich, transmission-blocking vaccine candidate protein Pfs25, isozymes A and B, the co-expression results in 3fold enhanced levels of the Pfs25 isozymes A and B as well as in enhaced PpPDI expression, overview; Komagataella pastoris [Tsai 2005]
- gene pdi, DNA and amino avid sequence determination and anaylsis, expression of PDI in Pichia pastoris strain overexpressing the Plasmodium falciparum disulfide-rich, transmission-blocking vaccine candidate protein Pfs25, isozymes A and B, the co-expression results in enhanced levels of the Pfs25 isozymes A and B as well as enhanced PfPDI expression, overview; Plasmodium falciparum [Tsai 2005]
- gene PDI2, DNA and amino acid sequence determination and analysis, cloning into the Escherichia coli-yeast shuttle vector pRS316 to generate the recombinant plasmid pYPDI2 in Escherichia coli strain strain MV1184, which is recombinantly introduced in Schizosaccharomyces pombe cells, that show up to 2.73fold increased PDI enzyme activity, with significantly higher activity in the stationary phase than in the exponential phase; Schizosaccharomyces pombe [Lee 2010b]
- gene TXNDC5, recombinant expression of Myc-tagged wild-type and mutant TXNDC5s in HEK-293T cells, pull-down assay with recombinant, co-expressed FLAG-tagged Srx; Homo sapiens [Chawsheen 2019]
- genes dsbA and dsbC, DNA sequence determination and analysis, expression of His-tagged DsbA and DsbC in Escherichia coli strain BL(DE3); Pseudomonas aeruginosa [Urban 2001]
- genes PDIS-1 and PDIS-2, DNA and amino acid sequence determination and anaylsis, expression in Escherichia coli as soluble folded proteins; Glycine max [Wadahama 2007]
- GmPDIL-3a and GmPDIL-3b isozymes, cloning of mature GmPDIL-3a (Thr24-Leu520) and GmPDIL-3b (Ser27-Leu523), excluding the putative signal peptides, expression in Escherichia coli strain BL21(DE3); Glycine max [Iwasaki 2009]
- in addition to a dsbA-like gene, a dsnC gene, coding for a periplasmic protein with disulfide isomerase activity; Dickeya chrysanthemi [Shevchik 1994]
- isozyme pdi-15, DNA and amino acid sequence determination and analysis, sequence comparison with other Leishmania species, overview; Leishmania amazonensis [Hong 2007]
- isozyme pdi-40, DNA and amino acid sequence determination and analysis, sequence comparison with other Leishmania species, overview; Leishmania amazonensis [Hong 2007]
- isozyme pdi-47, DNA and amino acid sequence determination and analysis, sequence comparison with other Leishmania species, overview; Leishmania amazonensis [Hong 2007]
- isozyme pdi-52, DNA and amino acid sequence determination and analysis, sequence comparison with other Leishmania species, overview; Leishmania amazonensis [Hong 2007]
- isozymes PDI-8, PDI-9, PDI-11, and PDI-14, localization on chromosome-8, chromosome-9, chromosome-11, and chromosome-14, respectively, DNA and amino acid sequence determination and analysis, sequence comparison and phylogenetic analysis, expression of the enzyme fused to the human tissue plasminogen activator signal sequence in Escherichia coli, strain DH10B; Plasmodium falciparum [Mahajan 2006]
- isozymes PDIA3 and PDI-P5 precursors, DNA and amino acid sequence determination and analysis, expression of His-tagged mature isozymes in Escherichia coli strain HMS174 (DE3); Sus scrofa [Akama 2010]
- overexpression in Bacillus brevis, secretion to the cell medium; Humicola insolens [Nohara 2007]
- overexpression in Escherichia coli; Rattus norvegicus [Gilbert 1991]
- overexpression of DsbC in strain BL21(DE3); Escherichia coli [Banaszak 2004]
- overexpression of endogenous PDI in clone Pfs25; Komagataella pastoris [Tsai 2005]
- overexpression of PDI in GH3 cells, that release growth hormone via the T3-receptor, leads to reduced T3-induced GH release in the cells, mechanism, overview; Rattus norvegicus [Okada 2010]
- overexpression of wild-type and mutant enzyme in Escherichia coli strain BL21(DE3); Pyrococcus furiosus [Pedone 2004]
- overexpression of wild-type isozymes A and B and of the chimeric PDI mutant in Pichia pastoris using the PFs25 clone, co-expression of Pichia pastoris PDI in Pfs25; Plasmodium falciparum [Tsai 2005]
- PDI cloning from CHO-K1 cells, expression as N-terminally HA-tagged enzyme in GP2-293 cells, complementation by expression of full-length PDI restores Chlamydia trachomatis binding and infectivity in the enzyme-deficient CHO-6 mutant cell line, as wellas to diphtheria toxin sensitivity, PDI might complement an endoplasmic reticulum transport function, or other indirect functions, resulting in the change of phenotype for chlamydial susceptibility, overview; Cricetulus griseus [Conant 2007]
- PDI, DNA sequence determination and analysis; Plasmodium chabaudi [Novo 2009]
- PDI, expression of substrate-trapping mutants of PDI family members ERp46, ERp18, ERp57, ERp72, and P5 in HT-1080 cells, the mutant enzymes form mixed disulfides; Homo sapiens [Jessop 2009]
- PDI, quantitative expression analysis, overexpression in CHO and in NS0/2N2 cells; Mus musculus [Hayes 2010]
- PDI, quantitative expression analysis, overexpression in CHO cells; Homo sapiens [Hayes 2010]
- PDIA3, DNA and amino acid sequence determination and analysis, quantitative expression analysis, genetic structure and phylogenetic analysis; Salmo salar [Huang 2009]
- protein disulfide isomerase and the beta-subunit of prolyl 4-hydroxylase, EC 1.14.11.2, are products of the same gene; Homo sapiens [Pihlajaniemi 1987, Tasanen 1988]
- recombinant constitutive overexpression in Mus musculus NSC-34 cells and neuroblastoma Neuro2a cells. PDI overexpression decreases mutant SOD1-induced cell death, overview; Homo sapiens [Walker 2010a]
- recombinant expression of wild-type and mutant enzymes in Escherichia coli. Recombinant PDIp protects the Escherichia coli cells against heat shock and oxidative stress-induced cell death independently of its enzymatic activity; Homo sapiens [Fu 2010]
- sequence comparison; Homo sapiens [Maattanen 2006]
- the gene encoding ERp27 is located at 14,958,24114,982,750 bp on chromosome 12 and has 7 exons, DNA and amino acid sequence determination and anaylsis, sequence comparison, expression of GFP-fusion ERp27 in COS-7 cell endoplasmic reticulum, expression of N-terminally His-tagged wild-type and mutant ERp57, and of PDI a, b, and b' domains, in Escherichia coli strain BL21(DE3); Homo sapiens [Alanen 2006]
- transfection of EA.hy926 cells; Homo sapiens [Swiatkowska 2008]
- wild-type and/or mutant PDI overexpression in vascular smooth muscle cells and in HEK-293T cells; Homo sapiens [Fernandes 2009]

Purification:
- ammonium sulfate precipitation and anion exchange column chromatography; Triticum aestivum [Cao 2017]
- ammonium sulfate precipitation, DEAE Sephacel column chromatography, and ACA44 gel filtration; Populus trichocarpa x Populus deltoides [Selles 2017]
- chelating Sepharose column chromatography and Resource Q column chromatography; Humicola insolens [Nakasako 2010]
- complete His-Tag purification resin column chromatography and Superdex 200 gel filtration; Mus musculus [Lin 2015]
- from liver; Bos taurus [Liu 2004]
- from platelet; Homo sapiens [Swiatkowska 2008]
- glutathione Sepharose column chromatography; Homo sapiens [Fu 2011]
- glutathione Sepharose column chromatography, and Superdex 200 gel filtration; Oryza sativa Japonica Group [Onda 2014]
- glutathione-Sepharose bead chromatography and gel filtration; Homo sapiens [Gulerez 2012]
- glutathione-Sepharose resin column chromatography and gel filtration; Homo sapiens [Kozlov 2010]
- gPDI-2-GST fusion protein, glutathione-agarose; Giardia intestinalis [Knodler 1999]
- gPDI-3-GST fusion protein, glutathione-agarose; Giardia intestinalis [Knodler 1999]
- gPDI-GST fusion proteins, glutathion-agarose; Giardia intestinalis [Knodler 1999]
- GST-PDI fusion protein; Saccharomyces cerevisiae [Tsai 2001]
- His-bind-resin column chromatography; Schistosoma japonicum [Cao 2014]
- immobilized metal affinity chromatography and gel filtration; Proteus mirabilis [Furlong 2019]
- native enzyme; Bos taurus [Ado 2006]
- native enzyme from brain by anion exchange and bisphenyl A affinity chromatography, recombinant His-tagged enzyme from Escherichia coli by nickel affinity chromatography; Rattus norvegicus [Hiroi 2006]
- native enzyme from tachyzoit extracts by tizoxanide affinity chromatography, recombinant His-tagged enzyme from Escherichia coli by Co2+ affinity chromatography; Neospora caninum [Mueller 2008]
- Ni Sepharose column chromatography; Homo sapiens [Xu 2013]
- Ni-affinity resin column chromatography, and Superdex 200 gel filtration; Homo sapiens [Caba 2018]
- Ni-NTA agarose column chromatography, and Superdex 200 gel filtration; Arabidopsis thaliana [Fan 2018]
- Ni-NTA column chromatography; Saccharomyces cerevisiae, Naumovozyma dairenensis [Biran 2014]
- Ni-NTA resin column chromatography and DEAE column chromatography; Arabidopsis thaliana [Remelli 2017]

References:
[Pihlajaniemi 1987] Pihlajaniemi, T.; Helaakoski, T.; Tasanen, K.; Myllylä, R.; Huhtala, M.L.; Koivu, J.; Kivirikko, K.I. Molecular cloning of the beta-subunit of human prolyl 4-hydroxylase. This subunit and protein disulfide isomerase are products of the same gene (1987), EMBO J., 6, 643-649.
[Coughlan 1996] Coughlan, S.J.; Hastings, C.; Winfrey, R.J. Molecular characterization of plant endoplasmic reticulum. Identification of protein disulfide-isomerase as the major reticuloplasmin (1996), Eur. J. Biochem., 235, 215-224.
[Gilbert 1991] Gilbert, H.F.; Kruzel, M.L.; Lyles, M.M.; Harper, J.W. Expression and purification of recombinant rat protein disulfide isomerase from Escherichia coli (1991), Protein Expr. Purif., 2, 194-198.
[Darby 1996] Darby, N.J.; Kemmink, J.; Creighton, T.E. Identifying and characterizing a structural domain of protein disulfide isomerase (1996), Biochemistry, 35, 10517-10528.
[Desilva 1996] Desilva, M.G.; Lu, J.; Donadel, G.; Modi, W.S.; Xie, H.; Notkins, A.L.; Lan, M.S. Characterization and chromosomal localization of a new protein disulfide isomerase, PDIp, highly expressed in human pancreas (1996), DNA Cell Biol., 15, 9-16.
[Gilbert 1998] Gilbert, H.F. Protein disulfide isomerase (1998), Methods Enzymol., 290, 26-50.
[Kajino 1998] Kajino, T.; Miyazaki, C.; Asami, O.; Hirai, M.; Yamada, Y.; Udaka, S. Thermophilic fungal protein disulfide isomerase (1998), Methods Enzymol., 290, 50-59.
[Shevchik 1994] Shevchik, V.E.; Condemine, G.; Robert-Baudouy, J. Characterization of DsbC, a periplasmic protein of Erwinia chrysantemi and Escherichia coli with disulfide isomerase activity (1994), EMBO J., 13, 2007-2012.
[Tasanen 1988] Tasanen, K.; Parkkonen, T.; Chow, L.T.; Kivirikko, K.I.; Pihlajaniemi, T. Characterization of the human gene for a polypeptide that acts both as the beta subunit of prolyl 4-hydroxylase and as protein disulfide isomerase (1988), J. Biol. Chem., 263, 16218-16224.
[Wang 1999] Wang, X.Q.; Gui, L.L.; Dai, Y.; Wang, C.C.; Chang, W.R.; Liang, D.C. Purification, crystallization and preliminary crystallographic studies on the N-terminal fragment of human protein disulfide isomerase (1999), Acta Crystallogr. Sect. D, 55, 1958-1960.
[Narindrasorasak 2003] Narindrasorasak, S.; Yao, P.; Sarkar, B. Protein disulfide isomerase, a multifunctional protein chaperone, shows copper-binding activity (2003), Biochem. Biophys. Res. Commun., 311, 405-414.
[Sideraki 2000] Sideraki, V.; Gilbert, H.F. Mechanism of the antichaperone activity of protein disulfide isomerase: facilitated assembly of large, insoluble aggregates of denatured lysozyme and PDI (2000), Biochemistry, 39, 1180-1188.
[Tsai 2001] Tsai, B.; Rodighiero, C.; Lencer, W.I.; Rapoport, T.A. Protein disulfide isomerase acts as a redox-dependent chaperone to unfold cholera toxin (2001), Cell, 104, 937-948.
[Koivunen 1999] Koivunen, P.; Pirneskoski, A.; Karvonen, P.; Ljung, J.; Helaakoski, T.; Notbohm, H.; Kivirikko, K.I. The acidic C-terminal domain of protein disulfide isomerase is not critical for the enzyme subunit function or for the chaperone or disulfide isomerase activities of the polypeptide (1999), EMBO J., 18, 65-74.
[Markus 1999] Markus, M.; Benezra, R. Two isoforms of protein disulfide isomerase alter the dimerization status of E2A proteins by a redox mechanism (1999), J. Biol. Chem., 274, 1040-1049.
[Knodler 1999] Knodler, L.A.; Noiva, R.; Mehta, K.; McCaffery, J.M.; Aley, S.B.; Svard, S.G.; Nystul, T.G.; Reiner, D.S.; Silberman, J.D.; Gillin, F.D. Novel protein-disulfide isomerases from the early-diverging protist Giardia lamblia (1999), J. Biol. Chem., 274, 29805-29811.
[Lucero 1999] Lucero, H.A.; Kaminer, B. The role of calcium on the activity of ERcalcistorin/protein-disulfide isomerase and the significance of the C-terminal and its calcium binding. A comparison with mammalian protein-disulfide isomerase (1999), J. Biol. Chem., 274, 3243-3251.
[Klappa 2000] Klappa, P.; Koivunen, P.; Pirneskoski, A.; Karvonen, P.; Ruddock, L.W.; Kivirikko, K.I.; Freedman, R.B. Mutations that destabilize the a' domain of human protein-disulfide isomerase indirectly affect peptide binding (2000), J. Biol. Chem., 275, 13213-13218.
[Winter 2002] Winter, J.; Klappa, P.; Freedman, R.B.; Lilie, H.; Rudolph, R. Catalytic activity and chaperone function of human protein-disulfide isomerase are required for the efficient refolding of proinsulin (2002), J. Biol. Chem., 277, 310-317.
[Alanen 2003] Alanen, H.I.; Williamson, R.A.; Howard, M.J.; Lappi, A.K.; Jaentti, H.P.; Rautio, S.M.; Kellokumpu, S.; Ruddock, L.W. Functional characterization of ERp18, a new endoplasmic reticulum-located thioredoxin superfamily member (2003), J. Biol. Chem., 278, 28912-28920.
[Kemmink 1999] Kemmink, J.; Dijkstra, K.; Mariani, M.; Scheek, R.M.; Penka, E.; Nilges, M.; Darby, N.J. The structure in solution of the b domain of protein disulfide isomerase (1999), J. Biomol. NMR, 13, 357-368.
[Westphal 1999] Westphal, V.; Darby, N.J.; Winther, J.R. Functional properties of the two redox-active sites in yeast protein disulfide isomerase in vitro and in vivo (1999), J. Mol. Biol., 286, 1229-1239.
[Lappi 2003] Lappi, A.K.; Lensink, M.F.; Alanen, H.I.; Salo, K.E.H.; Lobell, M.; Juffer, A.H.; Ruddock, L.W. A conserved arginine plays a role in the catalytic cycle of the protein disulphide isomerases (2003), J. Mol. Biol., 335, 283-295.
[Banaszak 2004] Banaszak, K.; Mechin, I.; Frost, G.; Rypniewski, W. Structure of the reduced disulfide-bond isomerase DsbC from Escherichia coli (2004), Acta Crystallogr. Sect. D, 60, 1747-1752.
[Kimura 2004] Kimura, T.; Hosoda, Y.; Kitamura, Y.; Nakamura, H.; Horibe, T.; Kikuchi, M. Functional differences between human and yeast protein disulfide isomerase family proteins (2004), Biochem. Biophys. Res. Commun., 320, 359-365.
[Liu 2004] Liu, X.W.; Sok, D.E. Inactivation of protein disulfide isomerase by alkylators including alpha,beta-unsaturated aldehydes at low physiological pHs (2004), Biol. Chem., 385, 633-637.
[Tian 2006] Tian, G.; Xiang, S.; Noiva, R.; Lennarz, W.J.; Schindelin, H. The crystal structure of yeast protein disulfide isomerase suggests cooperativity between its active sites (2006), Cell, 124, 61-73.
[Pedone 2004] Pedone, E.; Ren, B.; Ladenstein, R.; Rossi, M.; Bartolucci, S. Functional properties of the protein disulfide oxidoreductase from the archaeon Pyrococcus furiosus: a member of a novel protein family related to protein disulfide-isomerase (2004), Eur. J. Biochem., 271, 3437-3448.
[Urban 2001] Urban, A.; Leipelt, M.; Eggert, T.; Jaeger, K.E. DsbA and DsbC affect extracellular enzyme formation in Pseudomonas aeruginosa (2001), J. Bacteriol., 183, 587-596.
[Tian 2004] Tian, R.; Li, S.J.; Wang, D.L.; Zhao, Z.; Liu, Y.; He, R.Q. The acidic C-terminal domain stabilizes the chaperone function of protein disulfide isomerase (2004), J. Biol. Chem., 279, 48830-48835.
[Xiao 2004] Xiao, R.; Wilkinson, B.; Solovyov, A.; Winther, J.R.; Holmgren, A.; Lundstrom-Ljung, J.; Gilbert, H.F. The contributions of protein disulfide isomerase and its homologues to oxidative protein folding in the yeast endoplasmic reticulum (2004), J. Biol. Chem., 279, 49780-49786.
[Wilkinson 2005] Wilkinson, B.; Xiao, R.; Gilbert, H.F. A structural disulfide of yeast protein-disulfide isomerase destabilizes the active site disulfide of the N-terminal thioredoxin domain (2005), J. Biol. Chem., 280, 11483-11487.
[Hiniker 2005] Hiniker, A.; Collet, J.F.; Bardwell, J.C. Copper stress causes an in vivo requirement for the Escherichia coli disulfide isomerase DsbC (2005), J. Biol. Chem., 280, 33785-33791.
[Li 2005] Li, S.J.; Hong, X.G.; Shi, Y.Y.; Li, H.; Wang, C.C. Annular arrangement and collaborative actions of four domains of protein disulfide isomerase - A small angle X-ray scattering study in solution (2005), J. Biol. Chem., 281, 6581-6588.
[Tsai 2005] Tsai, C.W.; Duggan, P.F.; Shimp, R.L., Jr.; Miller, L.H.; Narum, D.L. Overproduction of Pichia pastoris or Plasmodium falciparum protein disulfide isomerase affects expression, folding and O-linked glycosylation of a malaria vaccine candidate expressed in P. pastoris (2005), J. Biotechnol., 121, 458-470.
[Levitan 2005] Levitan, A.; Trebitsh, T.; Kiss, V.; Pereg, Y.; Dangoor, I.; Danon, A. Dual targeting of the protein disulfide isomerase RB60 to the chloroplast and the endoplasmic reticulum (2005), Proc. Natl. Acad. Sci. USA, 102, 6225-6230.
[Solovyov 2004] Solovyov, A.; Gilbert, H.F. Zinc-dependent dimerization of the folding catalyst, protein disulfide isomerase (2004), Protein Sci., 13, 1902-1907.
[Yeh 2007] Yeh, S.M.; Koon, N.; Squire, C.; Metcalf, P. Structures of the dimerization domains of the Escherichia coli disulfide-bond isomerase enzymes DsbC and DsbG (2007), Acta Crystallogr. Sect. D, 63, 465-471.
[Maattanen 2006] Maattanen, P.; Kozlov, G.; Gehring, K.; Thomas, D.Y. ERp57 and PDI: multifunctional protein disulfide isomerases with similar domain architectures but differing substrate-partner associations (2006), Biochem. Cell Biol., 84, 881-889.
[Ado 2006] Ado, K.; Takeda, N.; Kikuchi, M.; Taniguchi, Y. The pressure effect on the structure and functions of protein disulfide isomerase (2006), Biochim. Biophys. Acta, 1764, 586-592.
[Mouray 2007] Mouray, E.; Moutiez, M.; Girault, S.; Sergheraert, C.; Florent, I.; Grellier, P. Biochemical properties and cellular localization of Plasmodium falciparum protein disulfide isomerase (2007), Biochimie, 89, 337-346.
[Conant 2007] Conant, C.G.; Stephens, R.S. Chlamydia attachment to mammalian cells requires protein disulfide isomerase (2007), Cell. Microbiol., 9, 222-232.
[Winter 2007] Winter, A.D.; McCormack, G.; Page, A.P. Protein disulfide isomerase activity is essential for viability and extracellular matrix formation in the nematode Caenorhabditis elegans (2007), Dev. Biol., 308, 449-461.
[Hiroi 2006] Hiroi, T.; Okada, K.; Imaoka, S.; Osada, M.; Funae, Y. Bisphenol A binds to protein disulfide isomerase and inhibits its enzymatic and hormone-binding activities (2006), Endocrinology, 147, 2773-2780.
[Mueller 2008] Mueller, J.; Naguleswaran, A.; Mueller, N.; Hemphill, A. Neospora caninum: Functional inhibition of protein disulfide isomerase by the broad-spectrum anti-parasitic drug nitazoxanide and other thiazolides (2008), Exp. Parasitol., 118, 80-88.
[Pedone 2006] Pedone, E.; Limauro, D.; D'Alterio, R.; Rossi, M.; Bartolucci, S. Characterization of a multifunctional protein disulfide oxidoreductase from Sulfolobus solfataricus (2006), FEBS J., 273, 5407-5420.
[Wadahama 2007] Wadahama, H.; Kamauchi, S.; Ishimoto, M.; Kawada, T.; Urade, R. Protein disulfide isomerase family proteins involved in soybean protein biogenesis (2007), FEBS J., 274, 687-703.
[Liao 2007] Liao, M.; Hatta, T.; Umemiya, R.; Huang, P.; Jia, H.; Gong, H.; Zhou, J.; Nishikawa, Y.; Xuan, X.; Fujisaki, K. Identification of three protein disulfide isomerase members from Haemaphysalis longicornis tick (2007), Insect Biochem. Mol. Biol., 37, 641-654.
[Mahajan 2006] Mahajan, B.; Noiva, R.; Yadava, A.; Zheng, H.; Majam, V.; Mohan, K.V.; Moch, J.K.; Haynes, J.D.; Nakhasi, H.; Kumar, S. Protein disulfide isomerase assisted protein folding in malaria parasites (2006), Int. J. Parasitol., 36, 1037-1048.
[Alanen 2006] Alanen, H.I.; Williamson, R.A.; Howard, M.J.; Hatahet, F.S.; Salo, K.E.; Kauppila, A.; Kellokumpu, S.; Ruddock, L.W. ERp27, a new non-catalytic endoplasmic reticulum-located human protein disulfide isomerase family member, interacts with ERp57 (2006), J. Biol. Chem., 281, 33727-33738.
[Gruber 2007] Gruber, C.W.; Cemazar, M.; Clark, R.J.; Horibe, T.; Renda, R.F.; Anderson, M.A.; Craik, D.J. A novel plant protein-disulfide isomerase involved in the oxidative folding of cystine knot defense proteins (2007), J. Biol. Chem., 282, 20435-20446.
[Nohara 2007] Nohara, D.; Hizikata, H.; Asami, O. Enhancement of the activity of renatured lysozyme by protein disulfide isomerase (2007), J. Biosci. Bioeng., 104, 235-237.
[Kim 2006] Kim, S.J.; Choi, Y.S.; Kim, H.G.; Park, E.H.; Lim, C.J. Cloning, characterization and regulation of a protein disulfide isomerase from the fission yeast Schizosaccharomyces pombe (2006), Mol. Biol. Rep., 33, 187-196.
[Hong 2007] Hong, B.X.; Soong, L. Identification and enzymatic activities of four protein disulfide isomerase (PDI) isoforms of Leishmania amazonensis (2007), Parasitol. Res., 102, 437-446.
[Shimada 2007] Shimada, H.; Mochizuki, M.; Ogura, K.; Froehlich, J.E.; Osteryoung, K.W.; Shirano, Y.; Shibata, D.; Masuda, S.; Mori, K.; Takamiya, K. Arabidopsis cotyledon-specific chloroplast biogenesis factor CYO1 is a protein disulfide isomerase (2007), Plant Cell, 19, 3157-3169.
[Kozlov 2006] Kozlov, G.; Maattanen, P.; Schrag, J.D.; Pollock, S.; Cygler, M.; Nagar, B.; Thomas, D.Y.; Gehring, K. Crystal structure of the bb domains of the protein disulfide isomerase ERp57 (2006), Structure, 14, 1331-1339.
[Fu 2009a] Fu, X.; Zhu, B.T. Human pancreas-specific protein disulfide isomerase homolog (PDIp) is redox-regulated through formation of an inter-subunit disulfide bond (2009), Arch. Biochem. Biophys., 485, 1-9.
[Rancy 2008] Rancy, P.C.; Thorpe, C. Oxidative protein folding in vitro: a study of the cooperation between quiescin-sulfhydryl oxidase and protein disulfide isomerase (2008), Biochemistry, 47, 12047-12056.
[Wang 2008a] Wang, L.; Shimizu, Y.; Mizunaga, T.; Matsumoto, S.; Otsuka, Y. Expression, purification and characterization of yeast protein disulfide isomerase produced by a recombinant baculovirus-mediated silkworm, Bombyx mori, pupae expression system (2008), Biotechnol. Lett., 30, 625-630.
[Goo 2008a] Goo, T.W.; Yun, E.Y.; Kim, S.W.; Choi, K.H.; Kang, S.W.; Kwon, K.; Yu, K.; Kwon, O.Y. Bombyx mori protein disulfide isomerase enhances the production of nuecin, an antibacterial protein (2008), BMB Rep., 41, 400-403.
[Hernandez 2008] Hernandez, G.; Anderson, J.S.; LeMaster, D.M. Electrostatic stabilization and general base catalysis in the active site of the human protein disulfide isomerase a domain monitored by hydrogen exchange (2008), ChemBioChem, 9, 768-778.
[Swiatkowska 2008] Swiatkowska, M.; Szymanski, J.; Padula, G.; Cierniewski, C.S. Interaction and functional association of protein disulfide isomerase with alphaVbeta3 integrin on endothelial cells (2008), FEBS J., 275, 1813-1823.
[Kamauchi 2008] Kamauchi, S.; Wadahama, H.; Iwasaki, K.; Nakamoto, Y.; Nishizawa, K.; Ishimoto, M.; Kawada, T.; Urade, R. Molecular cloning and characterization of two soybean protein disulfide isomerases as molecular chaperones for seed storage proteins (2008), FEBS J., 275, 2644-2658.
[Jain 2008] Jain, S.; McGinnes, L.W.; Morrison, T.G. Overexpression of thiol/disulfide isomerases enhances membrane fusion directed by the Newcastle disease virus fusion protein (2008), J. Virol., 82, 12039-12048.
[Horibe 2008] Horibe, T.; Kikuchi, M.; Kawakami, K. Interaction of human protein disulfide isomerase and human P5 with drug compounds: Analysis using biosensor technology (2008), Process Biochem., 43, 1330-1337.
[Wang 2008c] Wang, Y.; Narayan, M. pH Dependence of the isomerase activity of protein disulfide isomerase: insights into its functional relevance (2008), Protein J., 27, 181-185.
[Fernandes 2009] Fernandes, D.C.; Manoel, A.H.; Wosniak, J.; Laurindo, F.R. Protein disulfide isomerase overexpression in vascular smooth muscle cells induces spontaneous preemptive NADPH oxidase activation and Nox1 mRNA expression: effects of nitrosothiol exposure (2009), Arch. Biochem. Biophys., 484, 197-204.
[Fu 2010] Fu, X.M.; Zhu, B.T. Human pancreas-specific protein disulfide isomerase (PDIp) can function as a chaperone independently of its enzymatic activity by forming stable complexes with denatured substrate proteins (2010), Biochem. J., 429, 157-169.
[Akama 2010] Akama, K.; Horikoshi, T.; Sugiyama, A.; Nakahata, S.; Akitsu, A.; Niwa, N.; Intoh, A.; Kakui, Y.; Sugaya, M.; Takei, K.; Imaizumi, N.; Sato, T.; Matsumoto, R.; Iwahashi, H.; Kashiwabara, S.; Baba, T.; Nakamura, M.; Toda, T. Protein disulfide isomerase-P5, down-regulated in the final stage of boar epididymal sperm maturation, catalyzes disulfide formation to inhibit protein function in oxidative refolding of reduced denatured lysozyme (2010), Biochim. Biophys. Acta, 1804, 1272-1284.
[Hayes 2010] Hayes, N.V.; Smales, C.M.; Klappa, P. Protein disulfide isomerase does not control recombinant IgG4 productivity in mammalian cell lines (2010), Biotechnol. Bioeng., 105, 770-779.
[Walker 2010a] Walker, A.K.; Farg, M.A.; Bye, C.R.; McLean, C.A.; Horne, M.K.; Atkin, J.D. Protein disulphide isomerase protects against protein aggregation and is S-nitrosylated in amyotrophic lateral sclerosis (2010), Brain, 133, 105-116.
[Ayala Yanez 2010] Ayala Yanez, R.; Conn, P.M. Protein disulfide isomerase chaperone ERP-57 decreases plasma membrane expression of the human GnRH receptor (2010), Cell Biochem. Funct., 28, 66-73.
[Huang 2009] Huang, T.S.; Olsvik, P.A.; Kr?vel, A.; Tung, H.S.; Torstensen, B.E. Stress-induced expression of protein disulfide isomerase associated 3 (PDIA3) in Atlantic salmon (Salmo salar L.) (2009), Comp. Biochem. Physiol. B, 154, 435-442.
[Lee 2010a] Lee, S.O.; Cho, K.; Cho, S.; Kim, I.; Oh, C.; Ahn, K. Protein disulphide isomerase is required for signal peptide peptidase-mediated protein degradation (2010), EMBO J., 29, 363-375.
[Denisov 2009] Denisov, A.Y.; Maeaettaenen, P.; Dabrowski, C.; Kozlov, G.; Thomas, D.Y.; Gehring, K. Solution structure of the bb domains of human protein disulfide isomerase (2009), FEBS J., 276, 1440-1449.
[Iwasaki 2009] Iwasaki, K.; Kamauchi, S.; Wadahama, H.; Ishimoto, M.; Kawada, T.; Urade, R. Molecular cloning and characterization of soybean protein disulfide isomerase family proteins with nonclassic active center motifs (2009), FEBS J., 276, 4130-4141.
[Novo 2009] Novo, C.; Martins, T.M.; Prata, S.; Lopes, A.; Armada, A. Gene sequencing, modelling and immunolocalization of the protein disulfide isomerase from Plasmodium chabaudi (2009), Int. J. Biol. Macromol., 45, 399-406.
[Jessop 2009] Jessop, C.E.; Watkins, R.H.; Simmons, J.J.; Tasab, M.; Bulleid, N.J. Protein disulphide isomerase family members show distinct substrate specificity: P5 is targeted to BiP client proteins (2009), J. Cell Sci., 122, 4287-4295.
[Okada 2010] Okada, K.; Hashimoto, S.; Imaoka, S. Biological functions of protein disulfide isomerase as a target of phenolic endocrine-disrupting chemicals (2010), J. Health Sci., 56, 1-13.
[Lee 2010b] Lee, E.H.; Hyun, D.H.; Park, E.H.; Lim, C.J. A second protein disulfide isomerase plays a protective role against nitrosative and nutritional stresses in Schizosaccharomyces pombe (2010), Mol. Biol. Rep., 37, 3663-3671.
[Abromaitis 2009] Abromaitis, S.; Stephens, R.S. Attachment and entry of Chlamydia have distinct requirements for host protein disulfide isomerase (2009), PLoS Pathog., 5, e1000357.
[Kozlov 2009] Kozlov, G.; Maeaettaenen, P.; Schrag, J.D.; Hura, G.L.; Gabrielli, L.; Cygler, M.; Thomas, D.Y.; Gehring, K. Structure of the noncatalytic domains and global fold of the protein disulfide isomerase ERp72 (2009), Structure, 17, 651-659.
[Nakasako 2010] Nakasako, M.; Maeno, A.; Kurimoto, E.; Harada, T.; Yamaguchi, Y.; Oka, T.; Takayama, Y.; Iwata, A.; Kato, K. Redox-dependent domain rearrangement of protein disulfide isomerase from a thermophilic fungus (2010), Biochemistry, 49, 6953-6962.
[Kozlov 2010] Kozlov, G.; Azeroual, S.; Rosenauer, A.; Maeaettaenen, P.; Denisov, A.Y.; Thomas, D.Y.; Gehring, K. Structure of the catalytic a0a fragment of the protein disulfide isomerase ERp72 (2010), J. Mol. Biol., 401, 618-625.
[Gulerez 2012] Gulerez, I.E.; Kozlov, G.; Rosenauer, A.; Gehring, K. Structure of the third catalytic domain of the protein disulfide isomerase ERp46 (2012), Acta Crystallogr. Sect. F, 68, 378-381.
[Fu 2011] Fu, X.; Wang, P.; Zhu, B. Characterization of the estradiol-binding site structure of human pancreas-specific protein disulfide isomerase: Indispensable role of the hydrogen bond between His278 and the estradiol 3-hydroxyl group (2011), Biochemistry, 50, 106-115.
[Xu 2013] Xu, L.R.; Liu, X.L.; Chen, J.; Liang, Y. Protein disulfide isomerase interacts with tau protein and inhibits its fibrillization (2013), PLoS ONE, 8, e76657.
[Fan 2018] Fan, F.; Zhang, Y.; Wang, S.; Han, Y.; Wang, L.; Lu, D. Characterization of the oxidative protein folding activity of a unique plant oxidoreductase, Arabidopsis protein disulfide isomerase-11 (2018), Biochem. Biophys. Res. Commun., 495, 1041-1047 .
[Remelli 2017] Remelli, W.; Santabarbara, S.; Carbonera, D.; Bonomi, F.; Ceriotti, A.; Casazza, A.P. Iron binding properties of recombinant class a protein disulfide isomerase from Arabidopsis thaliana (2017), Biochemistry, 56, 2116-2125 .
[Cao 2014] Cao, X.; Hong, Y.; Zhang, M.; Han, Y.; Wu, M.; Wang, X.; Guo, X.; Li, C.; Lu, K.; Li, H.; Fu, Z.; Lin, J. Cloning, expression and characterization of protein disulfide isomerase of Schistosoma japonicum (2014), Exp. Parasitol., 146, 43-51 .
[Onda 2014] Onda, Y.; Kobori, Y. Differential activity of rice protein disulfide isomerase family members for disulfide bond formation and reduction (2014), FEBS Open Bio, 4, 730-734 .
[Caba 2018] Caba, C.; Khan, H.; Auld, J.; Ushioda, R.; Araki, K.; Nagata, K.; Mutus, B. Conserved residues Lys57 and Lys401 of protein disulfide isomerase maintain an active site conformation for optimal activity Implications for post-translational regulation (2018), Front. Mol. Biosci., 5, 18 .
[Lin 2015] Lin, L.; Gopal, S.; Sharda, A.; Passam, F.; Bowley, S.R.; Stopa, J.; Xue, G.; Yuan, C.; Furie, B.C.; Flaumenhaft, R.; Huang, M.; Furie, B. Quercetin-3-rutinoside inhibits protein disulfide isomerase by binding to its b'x domain (2015), J. Biol. Chem., 290, 23543-23552 .
[Cao 2017] Cao, P.; Wei, N.; Liu, G.; Wang, J.; Xu, Y.; Hu, S. Expression of wheat protein disulfide isomerase in Pichia pastoris and the properties of the recombinant enzyme (2017), Mod. Food Sci. Technol., 33, 77-84 .
[Selles 2017] Selles, B.; Zannini, F.; Couturier, J.; Jacquot, J.P.; Rouhier, N. Atypical protein disulfide isomerases (PDI) Comparison of the molecular and catalytic properties of poplar PDI-A and PDI-M with PDI-L1A (2017), PLoS ONE, 12, e0174753 .
[Biran 2014] Biran, S.; Gat, Y.; Fass, D. The Eps1p protein disulfide isomerase conserves classic thioredoxin superfamily amino acid motifs but not their functional geometries (2014), PLoS ONE, 9, e113431 .
[Chawsheen 2019] Chawsheen, H.A.; Jiang, H.; Ying, Q.; Ding, N.; Thapa, P.; Wei, Q. The redox regulator sulfiredoxin forms a complex with thioredoxin domain-containing 5 protein in response to ER stress in lung cancer cells (2019), J. Biol. Chem., 294, 8991-9006 .
[Furlong 2019] Furlong, E.J.; Kurth, F.; Premkumar, L.; Whitten, A.E.; Martin, J.L. Engineered variants provide new insight into the structural properties important for activity of the highly dynamic, trimeric protein disulfide isomerase ScsC from Proteus mirabilis (2019), Acta Crystallogr. Sect. D, 75, 296-307.